Pathway figure: Principles of signaling pathway modulation for enhancing human naive pluripotency induction
Paper: Principles of signaling pathway modulation for enhancing human naive pluripotency induction. Jonathan Bayerl, et al. Cell Stem Cell. 2021 Sep 2;28(9):1549-1565.e12. PMC8423434, AF1
Possible Homo sapiens genes, matched automatically to the figure's text: PRRT2, PRKCA, PRKCB, PRKCD, PRKCE, PRKCG, PRKCH, PRKCI, PRKCQ, PRKCZ, PRKD3, CRK, MAPK14, MAPK1, AIMP2, GRAP2, AHSA1, POLDIP2, MAPK11, MAPK12, MAPK13, MAPK8, MAPK9, MAPK10, FGF1, FGF2, FGF3, FGF4, FGF5, FGF6, FGF7, FGF8, FGF9, FGF10, FGF11, FGF12, FGF13, FGF14, FGF16, FGF17, FGF18, FGF19, FGF20, FGF21, FGF22, FGF23, WNT1, WNT2, WNT2B, WNT3, WNT3A, WNT4, WNT6, WNT7A, WNT7B, WNT8A, WNT8B, WNT9A, WNT9B, WNT10A, WNT10B, WNT11, WNT16, WNT5A, WNT5B, INHBA, INHBB, LIF, FUT3, SRC, FGR, FYN, YES1, RBPJ, EPHB2, MAPK3, MAP2K7, MAP2K1, MAP2K2

Caption: Figure
